MNXR149069: Octanoyl-[acyl-carrier protein]:malonyl-CoA C-acyltransferase(decarboxylating, oxoacyl- and enoyl-reducing and thioester-hydrolysing)

Reaction: NADP(+) (MNXM5) + Octanoyl-ACP (MNXM728540) = (2E)-Octenoyl-[acp] (MNXM728591) + NADPH (MNXM738702)
Not balanced or not checked.
EC numbers: 1.3.1.10 (enoyl-[acyl-carrier-protein] reductase (NADPH, Si-specific)); 1.3.1.39 (enoyl-[acyl-carrier-protein] reductase (NADPH, Re-specific)); 2.3.1.85 (fatty-acid synthase system)

The same reaction in each source database:
- ModelSEED rxn05352 (Octanoyl-[acyl-carrier protein]:malonyl-CoA C-acyltransferase(decarboxylating, oxoacyl- and enoyl-reducing and thioester-hydrolysing); C-acyltransferase(decarboxylating, oxoacyl- and enoyl-reducing and; Enoyl-[acyl-carrier protein] reductase [NADPH, B-specific]; Enoyl-[acyl-carrier-protein] reductase [NADH]; Octanoyl-[acyl-carrier protein]:malonyl-CoA; R04959; enoyl-[acyl-carrier-protein] reductase (NADPH) (n-C8:0); octanoyl-[acp]:NADP+ trans-2-oxidoreductase; thioester-hydrolysing); trans oct-2-enoyl acyl-carrier-protein reductase; trans oct-2-enoyl-ACP reductase; trans oct-2-enoyl-[acyl-carrier protein] reductase (NADPH, B-specific)): NADP + Octanoyl-ACP = NADPH + H+ + (2E)-Octenoyl-[acp]
- ModelSEED rxn30113 (Enoyl-[acyl-carrier protein] reductase [NADPH, B-specific], mitochondrial; C-acyltransferase(decarboxylating, oxoacyl- and enoyl-reducing and; ETR1_3; Enoyl-[acyl-carrier protein] reductase [NADPH, B-specific]; Enoyl-[acyl-carrier-protein] reductase [NADH]; Octanoyl-[acyl-carrier protein]:malonyl-CoA; Octanoyl-[acyl-carrier protein]:malonyl-CoA C-acyltransferase(decarboxylating, oxoacyl- and enoyl-reducing and thioester-hydrolysing); enoyl-[acyl-carrier-protein] reductase (NADPH) (n-C8:0); octanoyl-[acp]:NADP+ trans-2-oxidoreductase; thioester-hydrolysing); trans oct-2-enoyl acyl-carrier-protein reductase; trans oct-2-enoyl-ACP reductase; trans oct-2-enoyl-[acyl-carrier protein] reductase (NADPH, B-specific)): NADP + Octanoyl-ACP = NADPH + H+ + (2E)-Octenoyl-[acp]
- ModelSEED rxn34718 (enoyl-[acyl-carrier-protein] reductase (NADPH) (n-C8:0); C-acyltransferase(decarboxylating, oxoacyl- and enoyl-reducing and; Enoyl-[acyl-carrier protein] reductase [NADPH, B-specific]; Enoyl-[acyl-carrier-protein] reductase [NADH]; Octanoyl-[acyl-carrier protein]:malonyl-CoA; Octanoyl-[acyl-carrier protein]:malonyl-CoA C-acyltransferase(decarboxylating, oxoacyl- and enoyl-reducing and thioester-hydrolysing); R_EAR80y; octanoyl-[acp]:NADP+ trans-2-oxidoreductase; thioester-hydrolysing); trans oct-2-enoyl acyl-carrier-protein reductase; trans oct-2-enoyl-ACP reductase; trans oct-2-enoyl-[acyl-carrier protein] reductase (NADPH, B-specific)): NADPH + H+ + (2E)-Octenoyl-[acp] = NADP + Octanoyl-ACP
